Calcium (part 2 of 4)
Mus musculus, Comparative Toxicogenomics Database, MeSH D002118

- tubacin affects the reaction [[PDK1 protein affects the susceptibility to Adenosine Triphosphate] which affects the abundance of Calcium] (PMID 28887310)
- tubacin inhibits the reaction [PDK1 protein affects the reaction [Thapsigargin affects the abundance of Calcium]] (PMID 28887310)
- PIK3CD protein affects the transport of Calcium (PMID 16179367)
- PKD1 protein affects the reaction [Caffeine affects the abundance of Calcium] (PMID 18679710)
- PKD1 protein affects the reaction [Thapsigargin affects the abundance of Calcium] (PMID 18679710)
- [GW 7647 binds to and results in increased activity of PPARA protein] affects the reaction [Glucose affects the abundance of Calcium] (PMID 19017711)
- [Oleylethanolamide binds to and results in increased activity of PPARA protein] affects the reaction [Glucose affects the abundance of Calcium] (PMID 19017711)
- [pirinixic acid binds to and results in increased activity of PPARA protein] affects the reaction [Glucose affects the abundance of Calcium] (PMID 19017711)
- PPP2CA protein affects the abundance of Calcium (PMID 15247211)
- PPP2CA protein affects the transport of Calcium (PMID 15247211)
- PPP3R1 gene mutant form affects the susceptibility to Calcium (PMID 19700627)
- PPP3R1 gene mutant form inhibits the reaction [SLC8A1 protein affects the transport of Calcium] (PMID 19700627)
- Calcium inhibits the reaction [Chlordecone results in increased activity of PRKCB protein] (PMID 1724372)
- Calcium inhibits the reaction [Dicofol results in increased activity of PRKCB protein] (PMID 1724372)
- PRKCE protein affects the reaction [Oxygen deficiency results in increased abundance of Calcium] (PMID 17087917)
- PRKCE protein affects the susceptibility to Calcium (PMID 15242976)
- PRKG1 protein results in increased susceptibility to Calcium (PMID 16533816)
- PROK2 protein results in increased abundance of Calcium (PMID 16793879, 17107623)
- PROKR1 protein affects the reaction [PROK2 protein results in increased abundance of Calcium] (PMID 16793879)
- PROKR1 protein affects the reaction [Capsaicin results in increased abundance of Calcium] (PMID 16793879)
- 17-phenyltrinorprostaglandin E2 inhibits the reaction [PTGER1 protein results in increased abundance of Calcium] (PMID 11809688)
- PTGER1 protein results in increased abundance of Calcium (PMID 11809688)
- Calcium deficiency inhibits the reaction [Tetrachlorodibenzodioxin results in increased expression of PTGS2 mRNA] (PMID 19782052)
- Foscarnet inhibits the reaction [Calcium results in increased expression of SLC23A2 mRNA] (PMID 12788230)
- Nifedipine inhibits the reaction [Calcium results in increased expression of SLC23A2 mRNA] (PMID 12788230)
- SLC8A3 protein results in increased transport of Calcium (PMID 29434186)
- SOD1 protein modified form results in increased transport of Calcium (PMID 28085149)
- SOD1 protein results in increased transport of Calcium (PMID 28085149)
- Foscarnet inhibits the reaction [Calcium results in increased expression of SPP1 mRNA] (PMID 12788230)
- Nifedipine inhibits the reaction [Calcium results in increased expression of SPP1 mRNA] (PMID 12788230)
- Calcium deficiency inhibits the reaction [Tetrachlorodibenzodioxin results in increased phosphorylation of SRC protein] (PMID 19782052)
- SRC protein affects the susceptibility to Calcium (PMID 17551092)
- SRC protein affects the transport of Calcium (PMID 17551092)
- Calcium inhibits the reaction [Cyclic AMP results in increased expression of STAR protein] (PMID 19822634)
- STIM1 protein results in increased uptake of Calcium (PMID 24990931)
- SYN2 mutant form inhibits the reaction [Adenosine Triphosphate results in increased abundance of Calcium] (PMID 18701217)
- SYN2 mutant form results in decreased abundance of Calcium (PMID 18701217)
- TAC1 protein modified form results in increased transport of Calcium (PMID 30116771)
- TNFRSF11B protein inhibits the reaction [TNFSF11 protein results in increased abundance of Calcium] (PMID 12110441)
- TNFSF11 protein results in increased abundance of Calcium (PMID 12110441)
- TRPC1 protein results in decreased transport of Calcium (PMID 22157757)
- TRPC1 protein results in increased transport of Calcium (PMID 20107083)
- TRPC1 protein results in increased uptake of Calcium (PMID 17174323)
- TRPC3 protein affects the secretion of Calcium (PMID 16484216)
- TRPC4 protein results in increased transport of Calcium (PMID 20107083)
- TRPC5 protein results in increased transport of Calcium (PMID 20107083)
- TRPC6 protein affects the transport of Calcium (PMID 18209485)
- TRPC6 protein results in increased transport of Calcium (PMID 11179201)
- TRPM2 protein promotes the reaction [Adenosine Diphosphate Ribose results in increased uptake of Calcium] (PMID 20878536)
- TRPM2 protein promotes the reaction [Hydrogen Peroxide results in increased uptake of Calcium] (PMID 20878536)
- TRPM7 gene mutant form results in decreased abundance of Calcium (PMID 30770447)
- [icilin binds to and results in increased activity of TRPM8 protein] which affects the abundance of Calcium (PMID 23296101)
- [Menthol binds to and results in increased activity of TRPM8 protein] which affects the abundance of Calcium (PMID 23296101)
- Sodium affects the reaction [TRPV1 protein results in increased abundance of Calcium] (PMID 18230619)
- TRPV1 protein affects the reaction [Capsaicin results in increased abundance of Calcium] (PMID 18249134)
- TRPV1 protein affects the reaction [Capsaicin results in increased transport of Calcium] (PMID 17881535)
- [carvacrol results in increased activity of TRPV3 protein] which results in increased transport of Calcium (PMID 16617338)
- [Eugenol results in increased activity of TRPV3 protein] which results in increased transport of Calcium (PMID 16617338)
- VDR protein affects the abundance of Calcium (PMID 11500311)

Effects on cell and tissue processes:
- [Calcitriol results in decreased abundance of and results in decreased localization of Calcium] inhibits the reaction [UCP2 protein results in increased apoptotic process], in 3T3-L1 Cells (PMID 15231722)
- [Calcitriol results in increased abundance of and results in increased localization of Calcium] which results in increased apoptotic process, in 3T3-L1 Cells, Mitochondria (PMID 15231722)
- Calcium affects apoptotic process, in Embryo, Mammalian (PMID 16193507)
- Calcium affects apoptotic process, in Cerebellum, Neurons, Cells, Cultured (PMID 9240406)
- Calcium affects the reaction [Nitric Oxide results in increased apoptotic process], in Insulin-Secreting Cells, Cell Line (PMID 10698259)
- 2-(1,3-dimethyl-2,6-dioxo-1,2,3,6-tetrahydro-7H-purin-7-yl)-N-(4-isopropylphenyl)acetamide inhibits the reaction [[hydroquinone affects calcium channel activity] which results in increased import of Calcium], in Ganglia, Spinal, Neurons, Cells, Cultured (PMID 28790335)
- Calcium deficiency inhibits the reaction [hydroquinone affects calcium channel activity], in Ganglia, Spinal, Neurons, Cells, Cultured (PMID 28790335)
- Calcium deficiency inhibits the reaction [[hydroquinone affects calcium channel activity] which results in increased import of Calcium], in Ganglia, Spinal, Neurons, Cells, Cultured (PMID 28790335)
- [Capsaicin affects calcium channel activity] which results in increased import of Calcium, in Ganglia, Spinal, Neurons, Cells, Cultured (PMID 28790335)
- [hydroquinone affects calcium channel activity] which results in increased import of Calcium, in Ganglia, Spinal, Neurons, Cells, Cultured (PMID 28790335)
- [mustard oil affects calcium channel activity] which results in increased import of Calcium, in Ganglia, Spinal, Neurons, Cells, Cultured (PMID 28790335)
- Ruthenium Red inhibits the reaction [[hydroquinone affects calcium channel activity] which results in increased import of Calcium], in Ganglia, Spinal, Neurons, Cells, Cultured (PMID 28790335)
- TRPA1 protein affects the reaction [[hydroquinone affects calcium channel activity] which results in increased import of Calcium], in Ganglia, Spinal, Neurons, Cells, Cultured (PMID 28790335)
- TRPA1 protein affects the reaction [[mustard oil affects calcium channel activity] which results in increased import of Calcium], in Ganglia, Spinal, Neurons, Cells, Cultured (PMID 28790335)
- 1,2-bis(2-aminophenoxy)ethane N,N,N',N'-tetraacetic acid acetoxymethyl ester inhibits the reaction [[cypermethrin affects calcium ion homeostasis] which results in increased abundance of Calcium], in Ovary (PMID 35931855)
- [Atrazine affects calcium ion homeostasis] which results in decreased abundance of Calcium, in Kidney (PMID 33960999)
- [Atrazine results in decreased calcium ion homeostasis] which results in increased abundance of Calcium, in Liver (PMID 26476475)
- [Atrazine results in decreased calcium ion homeostasis] which results in increased abundance of Calcium, in Heart (PMID 27112537)
- [bisphenol A results in decreased calcium ion homeostasis] which results in decreased abundance of Calcium, in Fetal Blood, Serum (PMID 27690074)
- [bisphenol S affects calcium ion homeostasis] which results in decreased abundance of Calcium, in Plasma (PMID 35561261)
- [Cadmium affects calcium ion homeostasis] which results in increased abundance of Calcium, in Urine (PMID 37148155)
- [Calcium Hydroxide results in decreased calcium ion homeostasis] which results in increased abundance of Calcium, in Liver (PMID 30615914)
- [Calcium Hydroxide results in decreased calcium ion homeostasis] which results in increased abundance of Calcium, in Brain (PMID 30615914)
- [Calcium Hydroxide results in decreased calcium ion homeostasis] which results in increased abundance of Calcium, in Bone Marrow (PMID 30615914)
- [cypermethrin affects calcium ion homeostasis] which results in increased abundance of Calcium, in Ovary (PMID 35931855)
- [Diethylhexyl Phthalate affects calcium ion homeostasis] which results in increased abundance of Calcium, in Brain (PMID 32303808)
- Diethylhexyl Phthalate promotes the reaction [[[Streptozocin co-treated with Dietary Fats co-treated with Dietary Sugars] affects calcium ion homeostasis] which results in increased abundance of Calcium], in Brain (PMID 32303808)
- [[[EDN1 protein co-treated with AGT protein] affects the susceptibility to TRPC6 protein] which affects calcium ion homeostasis] which results in increased abundance of Calcium, in Podocytes (PMID 39226116)
- Egtazic Acid inhibits the reaction [[cypermethrin affects calcium ion homeostasis] which results in increased abundance of Calcium], in Ovary (PMID 35931855)
- [Estrogens deficiency results in decreased calcium ion homeostasis] which results in increased abundance of Calcium, in Plasma (PMID 30453296)
- [Estrogens deficiency results in decreased calcium ion homeostasis] which results in increased abundance of Calcium, in Urine (PMID 30453296)
- [Ethinyl Estradiol results in decreased calcium ion homeostasis] which results in decreased abundance of Calcium, in Fetal Blood, Serum (PMID 27690074)
- formononetin inhibits the reaction [[Streptozocin affects calcium ion homeostasis] which results in decreased abundance of Calcium], in Tibia (PMID 35315182)
- formononetin inhibits the reaction [[Streptozocin affects calcium ion homeostasis] which results in decreased abundance of Calcium], in Femur (PMID 35315182)
- formononetin inhibits the reaction [[Streptozocin affects calcium ion homeostasis] which results in increased abundance of Calcium], in Urine (PMID 35315182)
- [Hydrochloric Acid results in decreased calcium ion homeostasis] which results in increased abundance of Calcium, in Blood (PMID 29618784)
- [Hydrochloric Acid results in decreased calcium ion homeostasis] which results in increased abundance of Calcium, in Urine (PMID 29618784)
- [Immunotoxins results in decreased calcium ion homeostasis] which results in increased abundance of Calcium, in Serum (PMID 32866523)
- [Immunotoxins results in decreased calcium ion homeostasis] which results in increased abundance of Calcium, in Urine (PMID 32866523)
- Losartan inhibits the reaction [[[[EDN1 protein co-treated with AGT protein] affects the susceptibility to TRPC6 protein] which affects calcium ion homeostasis] which results in increased abundance of Calcium], in Podocytes (PMID 39226116)
- Losartan inhibits the reaction [[TRPC6 protein affects calcium ion homeostasis] which results in increased abundance of Calcium], in Podocytes (PMID 39226116)
- Lycopene inhibits the reaction [[Atrazine results in decreased calcium ion homeostasis] which results in increased abundance of Calcium], in Liver (PMID 26476475)
- Lycopene inhibits the reaction [[Atrazine results in decreased calcium ion homeostasis] which results in increased abundance of Calcium], in Heart (PMID 27112537)
- Memantine inhibits the reaction [[Sevoflurane affects calcium ion homeostasis] which results in increased abundance of Calcium], in CA1 Region, Hippocampal (PMID 38070654)
- Nimodipine inhibits the reaction [[cypermethrin affects calcium ion homeostasis] which results in increased abundance of Calcium], in Ovary (PMID 35931855)
- [octylphenol results in decreased calcium ion homeostasis] which results in decreased abundance of Calcium, in Fetal Blood, Serum (PMID 27690074)
- oleuropein inhibits the reaction [[Rotenone affects calcium ion homeostasis] which results in increased abundance of Calcium], in Mesencephalon (PMID 36774383)
- [Rotenone affects calcium ion homeostasis] which results in increased abundance of Calcium, in Mesencephalon (PMID 36774383)
- [Sevoflurane affects calcium ion homeostasis] which results in increased abundance of Calcium, in CA1 Region, Hippocampal (PMID 38070654)
- SOST protein affects the reaction [[Warfarin affects calcium ion homeostasis] which results in increased abundance of Calcium], in Aorta (PMID 35038187)
- SOST protein affects the reaction [[Warfarin affects calcium ion homeostasis] which results in increased abundance of Calcium], in Kidney (PMID 35038187)
- sparsentan inhibits the reaction [[[[EDN1 protein co-treated with AGT protein] affects the susceptibility to TRPC6 protein] which affects calcium ion homeostasis] which results in increased abundance of Calcium], in Podocytes (PMID 39226116)
- sparsentan inhibits the reaction [[TRPC6 protein affects calcium ion homeostasis] which results in increased abundance of Calcium], in Podocytes (PMID 39226116)
- [Streptozocin affects calcium ion homeostasis] which results in decreased abundance of Calcium, in Tibia (PMID 35315182)
- [Streptozocin affects calcium ion homeostasis] which results in decreased abundance of Calcium, in Femur (PMID 35315182)
- [Streptozocin affects calcium ion homeostasis] which results in increased abundance of Calcium, in Urine (PMID 35315182)
- [[Streptozocin co-treated with Dietary Fats co-treated with Dietary Sugars] affects calcium ion homeostasis] which results in increased abundance of Calcium, in Brain (PMID 32303808)
- [TRPC6 protein affects calcium ion homeostasis] which results in increased abundance of Calcium, in Podocytes (PMID 39226116)
- Vitamin K 3 promotes the reaction [[Estrogens deficiency results in decreased calcium ion homeostasis] which results in increased abundance of Calcium], in Urine (PMID 30453296)
- [Vitamin K 3 results in decreased calcium ion homeostasis] which results in increased abundance of Calcium, in Urine (PMID 30453296)
- [Warfarin affects calcium ion homeostasis] which results in increased abundance of Calcium, in Aorta (PMID 35038187)
- [Warfarin affects calcium ion homeostasis] which results in increased abundance of Calcium, in Kidney (PMID 35038187)
- arsenite inhibits the reaction [[Glucose affects calcium ion import] which results in increased import of Calcium], in Islets of Langerhans, Cells, Cultured (PMID 31332465)
- [Capsaicin results in increased calcium ion import] which results in increased transport of Calcium, in Spinal Cord, Synaptosomes (PMID 22837009)
- dimethylarsinous acid inhibits the reaction [[Glucose affects calcium ion import] which results in increased import of Calcium], in Islets of Langerhans, Cells, Cultured (PMID 31332465)
- dimethylarsinous acid inhibits the reaction [[Potassium Chloride affects calcium ion import] which results in increased import of Calcium], in Islets of Langerhans, Cells, Cultured (PMID 31332465)
- [Glucose affects calcium ion import] which results in increased import of Calcium, in Islets of Langerhans, Cells, Cultured (PMID 31332465)
- methylarsonite inhibits the reaction [[Glucose affects calcium ion import] which results in increased import of Calcium], in Islets of Langerhans, Cells, Cultured (PMID 31332465)
- [Potassium Chloride affects calcium ion import] which results in increased import of Calcium, in Islets of Langerhans, Cells, Cultured (PMID 31332465)
- spinasterol inhibits the reaction [[Capsaicin results in increased calcium ion import] which results in increased transport of Calcium], in Spinal Cord, Synaptosomes (PMID 22837009)
- [intybin affects calcium ion transmembrane transport] which results in increased import of Calcium, in Neurons, Cell Line, Tumor (PMID 28011163)
- [MYBPC3 gene mutant form results in increased susceptibility to Calcium] which results in increased cardiac muscle cell contraction, in Heart Ventricles, Myocytes, Cardiac, Myofibrils (PMID 27994558)
- [tert-Butylhydroperoxide affects the abundance of Calcium] which results in increased cell death, in Thymus Gland, Tumor Cells, Cultured (PMID 8031150)
- 1-(2-(3-(4-methoxyphenyl)propoxy)-4-methoxyphenylethyl)-1H-imidazole inhibits the reaction [[Lipopolysaccharides affects cellular calcium ion homeostasis] which results in increased abundance of Calcium], in Microglia, Cell Line, Transformed, Intracellular Space (PMID 27246103)
- 1,2-bis(2-aminophenoxy)ethane N,N,N',N'-tetraacetic acid acetoxymethyl ester inhibits the reaction [[Clioquinol affects cellular calcium ion homeostasis] which results in increased abundance of Calcium], in Hippocampus, Cell Line, Transformed, Intracellular Space (PMID 33511738)
- 1-(6-((3-methoxyestra-1,3,5(10)-trien-17-yl)amino)hexyl)-1H-pyrrole-2,5-dione inhibits the reaction [4-(3-3,4-p-menthadien-(1,8)-yl)olivetol promotes the reaction [[Glucose affects cellular calcium ion homeostasis] which results in increased abundance of Calcium]], in Insulin-Secreting Cells, Cell Line, Intracellular Space (PMID 31054273)
- 1-(6-((3-methoxyestra-1,3,5(10)-trien-17-yl)amino)hexyl)-1H-pyrrole-2,5-dione inhibits the reaction [[acyl-ghrelin affects cellular calcium ion homeostasis] which results in increased abundance of Calcium], in Hypothalamus, Neurons, Intracellular Space (PMID 28877214)
- 1-(6-((3-methoxyestra-1,3,5(10)-trien-17-yl)amino)hexyl)-1H-pyrrole-2,5-dione inhibits the reaction [O-1602 compound promotes the reaction [[Glucose affects cellular calcium ion homeostasis] which results in increased abundance of Calcium]], in Insulin-Secreting Cells, Cell Line, Intracellular Space (PMID 31054273)
- [[1-oleoyl-2-acetylglycerol results in increased activity of TRPC3 protein] which affects cellular calcium ion homeostasis] which results in increased abundance of Calcium, in HEK293 Cells, Intracellular Space (PMID 19289841)
- [1-palmitoyl-2-lysophosphatidylcholine affects cellular calcium ion homeostasis] which results in increased import of Calcium, in Microglia, Cell Line, Transformed (PMID 17437542)
- 1-palmitoyl-2-lysophosphatidylcholine promotes the reaction [[3'-O-(4-benzoyl)benzoyladenosine 5'-triphosphate affects cellular calcium ion homeostasis] which results in increased import of Calcium], in Microglia, Cell Line, Transformed (PMID 17437542)
- 1-palmitoyl-2-lysophosphatidylcholine promotes the reaction [[3'-O-(4-benzoyl)benzoyladenosine 5'-triphosphate affects cellular calcium ion homeostasis] which results in increased import of Calcium], in Microglia, Cells, Cultured (PMID 17437542)
- 1-palmitoyl-2-lysophosphatidylcholine promotes the reaction [[Adenosine Triphosphate affects cellular calcium ion homeostasis] which results in increased import of Calcium], in Microglia, Cell Line, Transformed (PMID 17437542)
- 1-palmitoyl-2-lysophosphatidylcholine promotes the reaction [[Adenosine Triphosphate affects cellular calcium ion homeostasis] which results in increased import of Calcium], in Microglia, Cells, Cultured (PMID 17437542)
- [[1-palmitoyl-2-lysophosphatidylcholine results in increased susceptibility to 3'-O-(4-benzoyl)benzoyladenosine 5'-triphosphate] which affects cellular calcium ion homeostasis] which results in increased import of Calcium, in Microglia, Cell Line, Transformed (PMID 17437542)
- [[1-palmitoyl-2-lysophosphatidylcholine results in increased susceptibility to 3'-O-(4-benzoyl)benzoyladenosine 5'-triphosphate] which affects cellular calcium ion homeostasis] which results in increased import of Calcium, in Microglia, Cells, Cultured (PMID 17437542)
- [[1-palmitoyl-2-lysophosphatidylcholine results in increased susceptibility to Adenosine Triphosphate] which affects cellular calcium ion homeostasis] which results in increased import of Calcium, in Microglia, Cell Line, Transformed (PMID 17437542)
- [[1-palmitoyl-2-lysophosphatidylcholine results in increased susceptibility to Adenosine Triphosphate] which affects cellular calcium ion homeostasis] which results in increased import of Calcium, in Microglia, Cells, Cultured (PMID 17437542)
- 2',3'-dialdehyde ATP inhibits the reaction [1-palmitoyl-2-lysophosphatidylcholine promotes the reaction [[3'-O-(4-benzoyl)benzoyladenosine 5'-triphosphate affects cellular calcium ion homeostasis] which results in increased import of Calcium]], in Microglia, Cell Line, Transformed (PMID 17437542)
- 2',3'-dialdehyde ATP inhibits the reaction [1-palmitoyl-2-lysophosphatidylcholine promotes the reaction [[Adenosine Triphosphate affects cellular calcium ion homeostasis] which results in increased import of Calcium]], in Microglia, Cell Line, Transformed (PMID 17437542)
- 2-(4-chlorophenoxy)-N-(4-(2-(4-chlorophenoxy)acetamido)cyclohexyl)acetamide inhibits the reaction [[arsenite affects cellular calcium ion homeostasis] which results in increased abundance of Calcium], in Myoblasts, Cytosol (PMID 35964836)
- 2-(4-chlorophenoxy)-N-(4-(2-(4-chlorophenoxy)acetamido)cyclohexyl)acetamide inhibits the reaction [[arsenite affects cellular calcium ion homeostasis] which results in increased abundance of Calcium], in Myoblasts, Mitochondria (PMID 35964836)
- 2-(4-chlorophenoxy)-N-(4-(2-(4-chlorophenoxy)acetamido)cyclohexyl)acetamide inhibits the reaction [[arsenite affects cellular calcium ion homeostasis] which results in increased abundance of Calcium], in Myoblasts, Cell Line (PMID 37659621)
- 2-aminoethoxydiphenylborane inhibits the reaction [[Cadmium affects cellular calcium ion homeostasis] which results in increased abundance of Calcium], in Kidney Tubules, Epithelial Cells (PMID 36983052)
- 2-aminoethoxydiphenyl borate affects the reaction [ERO1A protein affects the reaction [[arsenite affects cellular calcium ion homeostasis] which results in increased abundance of Calcium]], in Myoblasts, Cell Line (PMID 37659621)
- 2-aminoethoxydiphenyl borate inhibits the reaction [4-(3-3,4-p-menthadien-(1,8)-yl)olivetol promotes the reaction [[Glucose affects cellular calcium ion homeostasis] which results in increased abundance of Calcium]], in Insulin-Secreting Cells, Cell Line, Intracellular Space (PMID 31054273)
- 2-aminoethoxydiphenyl borate inhibits the reaction [[arsenite affects cellular calcium ion homeostasis] which results in increased abundance of Calcium], in Myoblasts, Cell Line (PMID 37659621)
- 2-aminoethoxydiphenyl borate inhibits the reaction [O-1602 compound promotes the reaction [[Glucose affects cellular calcium ion homeostasis] which results in increased abundance of Calcium]], in Insulin-Secreting Cells, Cell Line, Intracellular Space (PMID 31054273)
- 3,5-dichloro-N-(1-(2,2-dimethyltetrahydropyran-4-ylmethyl)-4-fluoropiperidin-4-ylmethyl)benzamide inhibits the reaction [[acyl-ghrelin affects cellular calcium ion homeostasis] which results in increased abundance of Calcium], in Hypothalamus, Neurons, Intracellular Space (PMID 28877214)
- [3'-O-(4-benzoyl)benzoyladenosine 5'-triphosphate affects cellular calcium ion homeostasis] which results in increased import of Calcium, in Microglia, Cell Line, Transformed (PMID 17437542)
- [3'-O-(4-benzoyl)benzoyladenosine 5'-triphosphate affects cellular calcium ion homeostasis] which results in increased import of Calcium, in Microglia, Cells, Cultured (PMID 17437542)
- [3-Pyridinecarboxylic acid, 1,4-dihydro-2,6-dimethyl-5-nitro-4-(2-(trifluoromethyl)phenyl)-, Methyl ester affects cellular calcium ion homeostasis] which results in increased abundance of Calcium, in Hippocampus, Mitochondria (PMID 37308051)
- [4-(3-3,4-p-menthadien-(1,8)-yl)olivetol affects cellular calcium ion homeostasis] which results in increased abundance of Calcium, in Insulin-Secreting Cells, Cell Line, Intracellular Space (PMID 31054273)
- 4-(3-3,4-p-menthadien-(1,8)-yl)olivetol promotes the reaction [[Glucose affects cellular calcium ion homeostasis] which results in increased abundance of Calcium], in Insulin-Secreting Cells, Cell Line, Intracellular Space (PMID 31054273)
